Subunit: PTK2B
Organism: Homo sapiens

Complexes listed under this subunit:
1. PTK2B x6 [PDB; PDB:6lf3]
2. LPXN x4, PTK2B x2 [PDB; PDB:4xek, PDB:4xev, PDB:4xef]